# D-Mannose
KEGG compound C00159
Also called: Mannose; Seminose; Carubinose; D-Mannopyranose

Properties:
- Formula: C6H12O6
- Exact mass: 180.0634
- Mol weight: 180.16

Reactions:
- D-Mannose <=> D-Fructose (R00877, EC 5.3.1.7)
- ATP + D-Mannose <=> ADP + D-Mannose 6-phosphate (R01326, EC 2.7.1.1, 2.7.1.7)
- ITP + D-Mannose <=> IDP + D-Mannose 6-phosphate (R01327, EC 2.7.1.1)
- Dolichyl phosphate D-mannose + H2O <=> Dolichyl phosphate + D-Mannose (R01328, EC 3.1.4.49)
- Epimelibiose + H2O <=> D-Mannose + D-Galactose (R01329, EC 3.2.1.22)
- dATP + D-Mannose <=> dADP + D-Mannose 6-phosphate (R01330, EC 2.7.1.1)
- G10542 + H2O <=> D-Mannose + G10542 (R01331, EC 3.2.1.137, 3.2.1.77)
- 1,4-beta-D-Mannan + (n-1) H2O <=> n D-Mannose (R01332, EC 3.2.1.25, 3.2.1.78)
- Protein N(pi)-phospho-L-histidine + D-Mannose <=> Protein histidine + D-Mannose 6-phosphate (R02630, EC 2.7.1.191)
- Mannitol + Oxygen <=> D-Mannose + Hydrogen peroxide (R05698, EC 1.1.3.40)
- Mannan + H2O <=> D-Mannose + Mannan (R05816, EC 3.2.1.137, 3.2.1.77)
- Epimelibiose + H2O <=> D-Mannose + D-Galactose (R06142, EC 3.2.1.22)
- 1,6-alpha-D-Mannosyloligosaccharide(n+1) + H2O <=> D-Mannose + G10542(n) (R06149, EC 3.2.1.137)
- G10540 + H2O <=> D-Mannose + G10542 (R06150, EC 3.2.1.137, 3.2.1.77)
- G10541 + H2O <=> D-Mannose + G10542 (R06151, EC 3.2.1.77)
- G10532(n+1) + H2O <=> D-Mannose + G10532(n) (R06207, EC 3.2.1.25)
- H2O + G00011 <=> D-Mannose + G10694 (R06722, EC 3.2.1.209)
- Mannitol + NAD+ <=> D-Mannose + NADH + H+ (R07135, EC 1.1.1.255)
- Acyl phosphate + D-Mannose <=> Carboxylate + D-Mannose 6-phosphate (R08405, EC 2.7.1.61)
- beta-D-Mannoside + H2O <=> ROH + D-Mannose (R08613, EC 3.2.1.25)
- 1,4-beta-D-Mannooligosaccharide + H2O <=> D-Mannose + 1,4-beta-D-Mannooligosaccharide (R08614, EC 3.2.1.25)
- G00309 + H2O <=> G00319 + D-Mannose (R08717, EC 3.2.1.24)
- G00595 + H2O <=> G00971 + D-Mannose (R08718, EC 3.2.1.24)
- Mannobiose + H2O <=> 2 D-Mannose (R10809, EC 3.2.1.163)
- beta-1,2-Mannobiose + Orthophosphate <=> D-Mannose + D-Mannose 1-phosphate (R11398, EC 2.4.1.339)
- 2-O-(alpha-D-Mannosyl)-D-glycerate + H2O <=> D-Mannose + D-Glycerate (R12095, EC 3.2.1.170)
- G00374 + H2O <=> G00272 + D-Mannose (R12477, EC 3.2.1.209)
- G10694 + 3 H2O <=> G00012 + 3 D-Mannose (R12479, EC 3.2.1.113)

Pathways:
- Fructose and mannose metabolism (map00051)
- Galactose metabolism (map00052)
- Amino sugar and nucleotide sugar metabolism (map00520)
- Metabolic pathways (map01100)
- Biosynthesis of nucleotide sugars (map01250)
- ABC transporters (map02010)
- Phosphotransferase system (PTS) (map02060)
- C-type lectin receptor signaling pathway (map04625)

Modules:
- GDP-Man biosynthesis, Man => GDP-Man (M01015)

Networks:
- Lysosome biogenesis (nt06550)
- Lysosome (nt06551)

Classification:
- Compounds with biological roles > Carbohydrates > Monosaccharides > Aldoses
- Nucleotide sugars [br08020.html] > Monosaccharides vs nucleotides

Comment:
- alpha-D-Mannose
- beta-D-Mannose

Cross-references:
- CAS: 3458-28-4 31103-86-3
- PubChem: 3459
- ChEBI: 4208
- PDB-CCD: BMA[PDBj] MAN[PDBj]
- J-GLOBAL: J82.111J
